Candidate Homo sapiens genes, from OCR of the figure and alias matching: GNG3, GNG4, GNG5, GNG7, GNG10, GNG11, GNGT1, GNGT2, GNG13, GNG2, GNG12, GNG8, FUS

Caption: AAF-induced −1 frameshift pathway. The primer terminus when located opposite the lesion site is designated the lesion terminus (LT). The LT can isomerize via a slippage mechanism into the slipped intermediate, which has a paired primer terminus (post-LT). Elongation from the nonslipped and slipped intermediates lead to TLS0 and TLS−1 products, respectively. (B) Diagram of the modified template, pUC-3G3.ss. A single AAF adduct is located with the recognition site of SmaI. The positions of PvuII and EcoRI restriction sites and lengths of the strands produced upon elongation of the labeled primer are indicated. L0, fragment elongated up the lesion site; nt, nucleotides.
Paper: Impaired Translesion Synthesis in Xeroderma Pigmentosum Variant Extracts. Agnes M. Cordonnier, et al. Mol Cell Biol. 1999 Mar;19(3):2206-2211. PMC84013, F1
Pathway figure: AAF-induced −1 frameshift pathway
